Caption: The general phenylpropanoid and monolignol‐specific pathways, with the changes in phenolic metabolism indicated for cse1 cse2 xylem and/or bark extracts compared with WT. Red and blue names indicate metabolites that are up or down, respectively, in cse1 cse2 xylem and/or bark extracts as compared to WT. Characterized metabolites uniquely detected in bark or xylem profiles are indicated with a (b) or (x), respectively. Co‐occurring metabolites are indicated by (x, b). Metabolites that are framed in a box belong to the same class. The flow through the pathway towards the conventional monolignols is in black in WT, whereas (putative) alternative flows are in grey. Successive arrows show two or more metabolic steps. Solid arrows show enzymatic conversions that are validated by experimental evidence, whereas dashed arrows show suggested conversions (Saleme et al., ; Van Acker et al., ). *The catalytic activity of CSE1 and CSE2 is suggested in planta and proven in vitro in this work. Each metabolite is indicated with a unique number, corresponding to the metabolites mentioned in the manuscript and Tables and and Tables . Their structures are given in Figure . CAD, CINNAMYL‐ALCOHOL DEHYDROGENASE; CCoAOMT, CAFFEOYL‐CoA O‐METHYLTRANSFERASE; CCR, CINNAMOYL‐CoA REDUCTASE; CHS, CHALCONE SYNTHASE; COMT, CAFFEIC ACID O‐METHYLTRANSFERASE; F5H, FERULATE 5‐HYDROXYLASE; PAL, PHENYLALANINE AMMONIA‐LYASE.
Paper: CRISPR‐Cas9 editing of CAFFEOYL SHIKIMATE ESTERASE 1 and 2 shows their importance and partial redundancy in lignification in Populus tremula × P. alba . Lisanne de Vries, et al. Plant Biotechnol J. 2021 Nov;19(11):2221-2234. PMC8541784, F1
Pathway figure: CRISPR‐Cas9 editing of CAFFEOYL SHIKIMATE ESTERASE 1 and 2 shows their importance and partial redundancy in lignification in Populus tremula × P. alba
